Hypoxia Pathway Proteins and Their Impact on the Blood Vasculature
Hypoxia Pathway Proteins and Their Impact on the Blood Vasculature. Diego Rodriguez, et al. Int J Mol Sci. 2021 Sep;22(17):9191. PMC8431527, F1

Hypoxia pathway proteins–a regulatory network. Under normoxic conditions, PHDs 1–3 can preferentially hydroxylate HIF1α or 2α, which leads to their VHL-mediated degradation. FIH preferentially hydroxylates HIF1α rather than HIF2α, preventing necessary interaction with co-factors [,]. Additionally, LIMD1, a scaffold protein that helps assemble the complex with VHL [,] and numerous other regulators of PHD expression/activity have been described (green box—Normoxia [,,,,,,]). During hypoxia-associated events, including inflammation or tumor growth, HIF1 is activated (green box—Hypoxia), on the other hand, HIF1 supports the transcription of PHD, LIMD1, and Nitric Oxide synthase (NOS), which in turn inhibit HIF1 activity. HIF2 can induce the expression of Arginase 1, which competes with NOS for the same substrate, thus reducing NO production efficiency and reducing HIF1 inactivation as well [,,,,,]. HIF1α-AS2 promotes HIF1 transcription only in the first few hours after hypoxia induction but subsequently inhibits HIF1 activity; in contrast, HIF1α-AS2 continues to promote HIF2 expression even after several hours of hypoxia [,].

Text mining of the figure suggests these Homo sapiens genes: LIMD1, VHL, PLD1, RUNX3, ING4, STAT3, ARG1, HIF1A-AS2
Text mining of the figure suggests these Mus musculus genes: Limd1, oh, Vhl, Pld1, Runx3, Ing4, Os9, Stat3, Arg1
